28-norcastasterone (cpd39727) in ModelSEED biochemistry

formula C27H46O5, charge 0; SMILES CC(C)C[C@@H](O)[C@H](O)[C@@H](C)[C@H]1CC[C@H]2[C@@H]3CC(=O)[C@H]4C[C@H](O)[C@H](O)C[C@]4(C)[C@H]3CC[C@]12C; InChIKey YNZRNENZMVIPBX-SCLBUMFYSA-N

Synonyms: 28-norCS

MetaCyc CPD-25286; ChEBI 188997

Formed in:
- 2 O2 + 6-deoxo-28-norcastasterone + 2 reduced [NADPH--hemoprotein reductase] <=> 3 H2O + 2 H+ + 28-norcastasterone + 2 oxidized [NADPH--hemoprotein reductase] (rxn56867)
- O2 + 6alpha-hydroxy-28-norcastasterone + reduced [NADPH--hemoprotein reductase] <=> 2 H2O + H+ + 28-norcastasterone + oxidized [NADPH--hemoprotein reductase] (rxn56869)
- O2 + Reduced flavin + 28-nortyphasterol <=> H2O + H+ + Flavin + 28-norcastasterone (rxn57151)